Pathway: tetrahydrofolate interconversion
Organism: Frankia casuarinae (strain DSM 45818 / CECT 9043 / HFP020203 / CcI3)

Class: One-carbon metabolism

Member: Bifunctional protein FolD 1, gene folD1 (Francci3_1492), UniProt Q2JCX4, EC 1.5.1.5, 3.5.4.9
  (6R)-5,10-methylene-5,6,7,8-tetrahydrofolate + NADP(+) = (6R)-5,10-methenyltetrahydrofolate + NADPH [RHEA:22812]
  (6R)-5,10-methenyltetrahydrofolate + H2O = (6R)-10-formyltetrahydrofolate + H(+) [RHEA:23700]
  Function: Catalyzes the oxidation of 5,10-methylenetetrahydrofolate to 5,10-methenyltetrahydrofolate and then the hydrolysis of 5,10-methenyltetrahydrofolate to 10-formyltetrahydrofolate.
  Evidence for the pathway: by sequence model
Member: Bifunctional protein FolD 2, gene folD2 (Francci3_2667), UniProt Q2J9L3, EC 1.5.1.5, 3.5.4.9
  (6R)-5,10-methylene-5,6,7,8-tetrahydrofolate + NADP(+) = (6R)-5,10-methenyltetrahydrofolate + NADPH [RHEA:22812]
  (6R)-5,10-methenyltetrahydrofolate + H2O = (6R)-10-formyltetrahydrofolate + H(+) [RHEA:23700]
  Function: Catalyzes the oxidation of 5,10-methylenetetrahydrofolate to 5,10-methenyltetrahydrofolate and then the hydrolysis of 5,10-methenyltetrahydrofolate to 10-formyltetrahydrofolate.
  Evidence for the pathway: by sequence model
